Curated chemical-gene interactions, Comparative Toxicogenomics Database
Organism: Mus musculus

The compound results in increased expression of mRNA:
- Atp2a2, Cpt1a, Fabp3 (PMID 29414781)
- Mrc1 (PMID 24038091)

The compound results in increased expression of protein:
- Atp2a2, Hif1a (PMID 29414781)

The compound results in decreased activity of protein:
- Trpv1 (PMID 22253477)

Interactions in context:
- the compound inhibits the reaction [Dietary Fats results in decreased secretion of ADIPOQ protein] (PMID 29414781)
- the compound inhibits the reaction [Dietary Fats results in decreased expression of ATP2A2 mRNA] (PMID 29414781)
- the compound inhibits the reaction [Dietary Fats results in decreased expression of ATP2A2 protein] (PMID 29414781)
- ATP2A2 protein promotes the reaction [the compound inhibits the reaction [Palmitic Acid results in increased expression of XBP1 mRNA alternative form]] (PMID 29414781)
- HIF1A promotes the reaction [the compound results in increased expression of ATP2A2 mRNA] (PMID 29414781)
- the compound inhibits the reaction [Dietary Fats results in decreased expression of CPT1A mRNA] (PMID 29414781)
- the compound inhibits the reaction [Dietary Fats results in increased expression of DDIT3 protein] (PMID 29414781)
- the compound inhibits the reaction [Palmitic Acid results in increased expression of DDIT3 protein] (PMID 29414781)
- Thapsigargin inhibits the reaction [the compound inhibits the reaction [Palmitic Acid results in increased expression of DDIT3 protein]] (PMID 29414781)
- the compound inhibits the reaction [Palmitic Acid results in increased expression of DGAT1 mRNA] (PMID 29414781)
- the compound inhibits the reaction [Dietary Fats results in increased phosphorylation of EIF2S1 protein] (PMID 29414781)
- the compound inhibits the reaction [Palmitic Acid results in increased phosphorylation of EIF2S1 protein] (PMID 29414781)
- Thapsigargin inhibits the reaction [the compound inhibits the reaction [Palmitic Acid results in increased phosphorylation of EIF2S1 protein]] (PMID 29414781)
- the compound inhibits the reaction [Dietary Fats results in increased phosphorylation of ERN1 protein] (PMID 29414781)
- the compound inhibits the reaction [Palmitic Acid results in increased phosphorylation of ERN1 protein] (PMID 29414781)
- Thapsigargin inhibits the reaction [the compound inhibits the reaction [Palmitic Acid results in increased phosphorylation of ERN1 protein]] (PMID 29414781)
- the compound inhibits the reaction [Dietary Fats results in decreased expression of FABP3 mRNA] (PMID 29414781)
- the compound inhibits the reaction [Dietary Fats results in increased expression of FASN protein] (PMID 29414781)
- the compound inhibits the reaction [Dietary Fats results in decreased secretion of FGF21 protein] (PMID 29414781)
- the compound inhibits the reaction [Dietary Fats results in increased expression of GPAM mRNA] (PMID 29414781)
- the compound inhibits the reaction [Dextran Sulfate results in increased expression of ICAM1 mRNA] (PMID 24038091)
- the compound inhibits the reaction [Dextran Sulfate results in increased expression of IFNG protein] (PMID 24038091)
- the compound inhibits the reaction [Lipopolysaccharides results in increased expression of IFNG protein] (PMID 24038091)
- the compound inhibits the reaction [Dextran Sulfate results in increased expression of IL1B protein] (PMID 24038091)
- the compound inhibits the reaction [Lipopolysaccharides results in increased expression of IL1B protein] (PMID 24038091)
- the compound inhibits the reaction [Dextran Sulfate results in increased expression of IL6 protein] (PMID 24038091)
- the compound inhibits the reaction [Lipopolysaccharides results in increased expression of IL6 protein] (PMID 24038091)
- the compound inhibits the reaction [Dietary Fats results in increased expression of ME1 mRNA] (PMID 29414781)
- the compound inhibits the reaction [Palmitic Acid results in increased expression of MGAT1 mRNA] (PMID 29414781)
- the compound inhibits the reaction [Dextran Sulfate results in increased activity of MPO protein] (PMID 24038091)
- the compound inhibits the reaction [Trinitrobenzenesulfonic Acid results in increased activity of MPO protein] (PMID 24038091)
- the compound inhibits the reaction [Dextran Sulfate results in increased phosphorylation of RELA protein] (PMID 24038091)
- the compound inhibits the reaction [Dietary Fats results in increased expression of SCD1 protein] (PMID 29414781)
- the compound inhibits the reaction [Dietary Fats results in increased expression of SREBF1 protein modified form] (PMID 29414781)
- the compound inhibits the reaction [Dextran Sulfate results in increased expression of TNF protein] (PMID 24038091)
- the compound inhibits the reaction [Lipopolysaccharides results in increased expression of TNF protein] (PMID 24038091)
- the compound inhibits the reaction [Dietary Fats results in increased expression of XBP1 mRNA alternative form] (PMID 29414781)
- the compound inhibits the reaction [Palmitic Acid results in increased expression of XBP1 mRNA alternative form] (PMID 29414781)
- Thapsigargin inhibits the reaction [the compound inhibits the reaction [Palmitic Acid results in increased expression of XBP1 mRNA alternative form]] (PMID 29414781)

Effects on cell and tissue processes:
- the compound inhibits the reaction [Dietary Fats results in decreased AMP-activated protein kinase activity], in Liver (PMID 29414781)
- the compound results in increased AMP-activated protein kinase activity, in Hepatocytes, Cells, Cultured (PMID 29414781)
- [the compound results in increased AMP-activated protein kinase activity] inhibits the reaction [Palmitic Acid results in increased expression of DDIT3 protein], in Hepatocytes, Cells, Cultured (PMID 29414781)
- [the compound results in increased AMP-activated protein kinase activity] inhibits the reaction [Palmitic Acid results in increased expression of FASN protein], in Hepatocytes, Cells, Cultured (PMID 29414781)
- [the compound results in increased AMP-activated protein kinase activity] inhibits the reaction [Palmitic Acid results in increased expression of GPAM mRNA], in Hepatocytes, Cells, Cultured (PMID 29414781)
- [the compound results in increased AMP-activated protein kinase activity] inhibits the reaction [Palmitic Acid results in increased expression of ME1 mRNA], in Hepatocytes, Cells, Cultured (PMID 29414781)
- [the compound results in increased AMP-activated protein kinase activity] inhibits the reaction [Palmitic Acid results in increased expression of SCD1 protein], in Hepatocytes, Cells, Cultured (PMID 29414781)
- [the compound results in increased AMP-activated protein kinase activity] inhibits the reaction [Palmitic Acid results in increased expression of SREBF1 protein modified form], in Hepatocytes, Cells, Cultured (PMID 29414781)
- [the compound results in increased AMP-activated protein kinase activity] inhibits the reaction [Palmitic Acid results in increased expression of XBP1 mRNA alternative form], in Hepatocytes, Cells, Cultured (PMID 29414781)
- [the compound results in increased AMP-activated protein kinase activity] inhibits the reaction [Palmitic Acid results in increased phosphorylation of EIF2S1 protein], in Hepatocytes, Cells, Cultured (PMID 29414781)
- [the compound results in increased AMP-activated protein kinase activity] inhibits the reaction [Palmitic Acid results in increased phosphorylation of ERN1 protein], in Hepatocytes, Cells, Cultured (PMID 29414781)
- [the compound results in increased AMP-activated protein kinase activity] inhibits the reaction [Palmitic Acid results in increased positive regulation of IRE1-mediated unfolded protein response], in Hepatocytes, Cells, Cultured (PMID 29414781)
- [the compound results in increased AMP-activated protein kinase activity] inhibits the reaction [Palmitic Acid results in increased positive regulation of sequestering of triglyceride], in Hepatocytes, Cells, Cultured (PMID 29414781)
- [the compound results in increased AMP-activated protein kinase activity] which results in decreased susceptibility to Palmitic Acid, in Hepatocytes, Cells, Cultured (PMID 29414781)
- [the compound results in increased AMP-activated protein kinase activity] which results in increased expression of ATP2A2 mRNA, in Hepatocytes, Cells, Cultured (PMID 29414781)
- [the compound results in increased AMP-activated protein kinase activity] which results in increased expression of ATP2A2 protein, in Hepatocytes, Cells, Cultured (PMID 29414781)
- [the compound results in increased AMP-activated protein kinase activity] which results in increased expression of HIF1A protein, in Hepatocytes, Cells, Cultured (PMID 29414781)
- the compound inhibits the reaction [Dietary Fats results in decreased fatty acid homeostasis], in Serum (PMID 29414781)
- the compound inhibits the reaction [[Dietary Fats results in decreased fatty acid homeostasis] which results in increased abundance of Fatty Acids, Nonesterified], in Serum (PMID 29414781)
- the compound inhibits the reaction [CXCL1 protein results in increased neutrophil migration], in Bone Marrow Cells, Neutrophils (PMID 24038091)
- the compound inhibits the reaction [Dietary Fats results in increased positive regulation of adipose tissue development], in Adipose Tissue, White (PMID 29414781)
- the compound inhibits the reaction [Dietary Fats results in increased positive regulation of IRE1-mediated unfolded protein response], in Liver (PMID 29414781)
- the compound inhibits the reaction [Palmitic Acid results in increased positive regulation of IRE1-mediated unfolded protein response], in Hepatocytes, Cells, Cultured (PMID 29414781)
- Thapsigargin inhibits the reaction [the compound inhibits the reaction [Palmitic Acid results in increased positive regulation of IRE1-mediated unfolded protein response]], in Hepatocytes, Cells, Cultured (PMID 29414781)
- the compound inhibits the reaction [Dietary Fats results in increased positive regulation of organ growth], in Liver (PMID 29414781)
- the compound inhibits the reaction [Dietary Fats results in increased positive regulation of sequestering of triglyceride], in Liver (PMID 29414781)
- the compound inhibits the reaction [Palmitic Acid results in increased positive regulation of sequestering of triglyceride], in Hepatocytes, Cells, Cultured (PMID 29414781)
- ATP2A2 protein promotes the reaction [the compound inhibits the reaction [Palmitic Acid results in increased positive regulation of sequestering of triglyceride]], in Hepatocytes, Cells, Cultured (PMID 29414781)
- Thapsigargin inhibits the reaction [the compound inhibits the reaction [Palmitic Acid results in increased positive regulation of sequestering of triglyceride]], in Hepatocytes, Cells, Cultured (PMID 29414781)
- the compound inhibits the reaction [Tetradecanoylphorbol Acetate results in increased reactive oxygen species metabolic process], in Bone Marrow Cells, Neutrophils (PMID 24038091)
- the compound affects triglyceride homeostasis, in Serum (PMID 29414781)
- [the compound affects triglyceride homeostasis] which results in decreased abundance of Triglycerides, in Serum (PMID 29414781)
- 17-hydroxy-4,7,10,13,15,19-docosahexaenoic acid inhibits the reaction [[[[Dietary Fats co-treated with Cholesterol, Dietary] results in increased susceptibility to Silver Compounds] which results in increased unsaturated fatty acid metabolic process] which results in decreased abundance of the compound], in Lung (PMID 34601004)
- [[17-hydroxy-4,7,10,13,15,19-docosahexaenoic acid results in increased susceptibility to [Dietary Fats co-treated with Cholesterol, Dietary]] which results in increased unsaturated fatty acid metabolic process] which results in decreased abundance of the compound, in Lung (PMID 34601004)
- 18(R)-hydroxyeicosapentaenoic acid promotes the reaction [[[[Dietary Fats co-treated with Cholesterol, Dietary] results in increased susceptibility to Silver Compounds] which results in increased unsaturated fatty acid metabolic process] which results in decreased abundance of the compound], in Lung (PMID 34601004)
- [[[Dietary Fats co-treated with Cholesterol, Dietary] results in increased susceptibility to Silver Compounds] which results in increased unsaturated fatty acid metabolic process] which results in decreased abundance of the compound, in Lung (PMID 34601004)
- [[Silver Compounds results in increased susceptibility to [Dietary Fats co-treated with Cholesterol, Dietary]] which results in increased unsaturated fatty acid metabolic process] which results in decreased abundance of the compound, in Lung (PMID 34601004)

Compound: 7,14-dihydroxydocosa-4,8,10,12,16,19-hexaenoic acid (MeSH C535211)
